(S)-3-Hydroxy-butanoyl-CoA = Crotonoyl-CoA + H2O ( Butanoate metabolism )
Source: INOH, through Pathway Commons. Organism: Homo sapiens.
These relations were computed from reaction records, so a cited paper may support only one of the underlying steps. Where INOH names a whole class, such as kinases, every member is listed, tested or not.

Binary relations derived from the pathway's reactions:
Each of Crotonoyl-CoA, (S)-3-hydroxybutanoyl-CoA is consumed under control of ECHS1, EHHADH, HADHA.
Crotonoyl-CoA is used to produce (S)-3-hydroxybutanoyl-CoA.
(S)-3-hydroxybutanoyl-CoA is used to produce Crotonoyl-CoA.
ECHS1 controls production of Crotonoyl-CoA; (S)-3-hydroxybutanoyl-CoA [PMID 13295248].
Each of EHHADH, HADHA controls production of (S)-3-hydroxybutanoyl-CoA, Crotonoyl-CoA.

Genes (3): ECHS1, EHHADH, HADHA
Small molecules (2): (S)-3-hydroxybutanoyl-CoA; Crotonoyl-CoA